2'-deoxyuridylic acid
Homo sapiens, Comparative Toxicogenomics Database, MeSH C007267

Interactions in context:
- ABCC5 protein results in increased export of 2'-deoxyuridylic acid (PMID 15897250)

Effects on cell and tissue processes:
- [Methotrexate affects nucleotide metabolic process] which results in increased abundance of 2'-deoxyuridylic acid, in Breast, Cell Line, Tumor (PMID 34953855)
- [Pyrimethamine affects nucleotide metabolic process] which results in increased abundance of 2'-deoxyuridylic acid, in Breast, Cell Line, Tumor (PMID 34953855)
- 2'-deoxyuridylic acid results in decreased xenobiotic transmembrane transport, in HEK293 Cells, Cell-Free System (PMID 15897250)
- [2'-deoxyuridylic acid results in decreased xenobiotic transmembrane transport] which results in decreased export of Fluorodeoxyuridylate, in HEK293 Cells, Cell-Free System (PMID 15897250)
